dicranin biosynthesis

Organisms with evidence: Dicranum scoparium, Ceratodon purpureus
Source: PlantCyc 17.0

Identifier: PWY-6603
Pathway class: Metabolic Clusters; Polyunsaturated Fatty Acid Biosynthesis; Fatty Acid Containing acetylenic bond Biosynthesis
Expected taxonomic range: Bryophyta
References: PMID 10848999, 8377015, 1636161

Summary:
Cis-9,12-octadecadien-6-ynoic acid and cis-9,12,15-octadecatrien-6-ynoic acid (dicranin) are unusual fatty acids containing a Δ6-triple bond. They are found in many moss species including Ceratodon purpureus and Dicranum scoparium. Cis-9,12,15-octadecatrien-6-ynoic acid is the main acetylenic fatty acid in Ceratodon purpureus. It was shown to have strong antimicrobial activities [PMID 8377015] and have inhibitory effects on platelet aggregation [PMID 1636161]. Cis-9,12-octadecadien-6-ynoic acid and cis-9,12,15-octadecatrien-6-ynoic acid are formed by the introduction of an acetylenic (triple) bond at the pre-existing Δ6-cis double bond of a C18-fatty acid. Two Δ6-desaturases were cloned from Ceratodon purpureus [PMID 10848999]. One of them is a bifunctional enzyme that has both fatty acid Δ6-desaturase and fatty acid Δ6-acetylenase activities. Expression of the moss enzyme in transgenic yeast cells resulted in the production of cis-9,12-octadecadien-6-ynoic acid and cis-9,12,15-octadecatrien-6-ynoic acid.

Reactions in order:
1. a [glycerolipid]-linoleate + dioxygen + 2 ferrocytochrome b5 + 2 H+ => a [glycerolipid]-γ-linolenate + 2 ferricytochrome b5 + 2 H2O (EC 1.14.19.47; RXN-11680)
   enzyme: fatty acid Δ6-desaturase [Ceratodon purpureus], encoded by Des6; evidence: PMID 10848999. Note: CpDes6 is a fatty acid Δ6-desaturase that introduces a Δ6-double bond into Δ9-unsaturated fatty acid substrates. When expressed and analyzed in transgenic yeast cells, linoleic acid (18:2) was shown to be the best substrate of CpDes6.
   enzyme: fatty acid Δ6-desaturase [Ceratodon purpureus], encoded by Acet6; evidence: PMID 10848999. Note: CpAcet6 is a bifunctional enzyme that has both fatty acid Δ6-desaturase and fatty acid Δ6-acetylenase activities. The desaturase activity was shown, in transgenic yeast cells, to introduce a Δ6-double bond into Δ9-unsaturated fatty acid substrates. The acetylenase activity further converted the Δ6-double bond to a triple bond. γ-linolenic acid was the preferred substrate.
2. a [glycerolipid]-γ-linolenate + dioxygen + 2 ferrocytochrome b5 + 2 H+ => a [glycerolipid]-((9Z,12Z)-octadecadien-6-ynoate + 2 H2O + 2 ferricytochrome b5 (EC 1.14.19.38; RXN-11681)
   enzyme: fatty acid Δ6-acetylenase [Ceratodon purpureus], encoded by Acet6; evidence: PMID 10848999. Note: CpAcet6 is a bifunctional enzyme that has both fatty acid Δ6-desaturase and fatty acid Δ6-acetylenase activities. The desaturase activity was shown, in transgenic yeast cells, to introduce a Δ6-double bond into Δ9-unsaturated fatty acid substrates. The acetylenase activity further converted the Δ6-double bond to a triple bond. γ-linolenic acid was the preferred substrate.
3. a [glycerolipid]-α-linolenate + dioxygen + 2 ferrocytochrome b5 + 2 H+ => a [glycerolipid]-stearidonate + 2 ferricytochrome b5 + 2 H2O (EC 1.14.19.47; RXN-8347)
   enzyme: fatty acid Δ6-desaturase [Ceratodon purpureus], encoded by Des6; evidence: PMID 10848999. Note: CpDes6 is a fatty acid Δ6-desaturase that introduces a Δ6-double bond into Δ9-unsaturated fatty acid substrates. When expressed and analyzed in transgenic yeast cells, linoleic acid (18:2) was shown to be the best substrate of CpDes6.
   enzyme: α-linolenate desaturase [Physcomitrium patens], encoded by des6; evidence: PMID 9744093. Note: Experiments with either the Physcomitrella patens knock-out mutants or the yeast ectopic expression lines indicated that the P. patens Δ6-acyl-lipid desaturase converts linoleate and α-linolenate fatty acids to γ-linolenate and stearidonate fatty acids, respectively.
   enzyme: fatty acid Δ6-desaturase [Ceratodon purpureus], encoded by Acet6; evidence: PMID 10848999. Note: CpAcet6 is a bifunctional enzyme that has both fatty acid Δ6-desaturase and fatty acid Δ6-acetylenase activities. The desaturase activity was shown, in transgenic yeast cells, to introduce a Δ6-double bond into Δ9-unsaturated fatty acid substrates. The acetylenase activity further converted the Δ6-double bond to a triple bond. γ-linolenic acid was the preferred substrate.
4. a [glycerolipid]-stearidonate + 2 ferrocytochrome b5 + dioxygen + 2 H+ => a [glycerolipid]-dicranin + 2 ferricytochrome b5 + 2 H2O (EC 1.14.19.38; RXN-11682)
   enzyme: fatty acid Δ6-acetylenase [Ceratodon purpureus], encoded by Acet6; evidence: PMID 10848999. Note: CpAcet6 is a bifunctional enzyme that has both fatty acid Δ6-desaturase and fatty acid Δ6-acetylenase activities. The desaturase activity was shown, in transgenic yeast cells, to introduce a Δ6-double bond into Δ9-unsaturated fatty acid substrates. The acetylenase activity further converted the Δ6-double bond to a triple bond. γ-linolenic acid was the preferred substrate.

Genes (3): Des6, Acet6, des6
